Complex: B(0)AT1-Collectrin heteromeric amino acid transporter complex
Organism: Homo sapiens
Complex Portal accession: CPX-8191
Also called: Cystine/glutamate antiporter system xc complex; 4F2hc-XCT complex; XCT-CD98 complex; CLTRN-SLC6A19 complex; SLC3A2:SLC6A19 complex

Amino acid transporter which catalyses the transmembrane electroneutral exchange of neutral amino acids across the apical membrane of renal and intestinal epithelial cells .

Properties: Heteromeric amino acid transporters comprise a heavy subunit (SLC3 family) and a light subunit, (SLC7 family) linked by a disulfide bridge. Heavy subunits are ancillary proteins required for trafficking the holotransporter to the plasma membrane, whereas the light subunits transport amino acids and confer substrate specificity to the heterodimer. Membrane transporters must undergo at least four different structural conformations for transport to occur: the outward open extracellular side, allowing the substrate to bind to the transporter; a closed conformation still facing the extracellular side (outward occluded); a closed conformation facing towards the intracellular side (inward occluded); and, finally, a conformation open towards the intracellular side (inward open) allowing the substrate to be released into the cytosol.

Gene Ontology: transmembrane transporter complex (GO:1902495); transmembrane transporter complex (GO:1902495); amino acid import across plasma membrane (GO:0089718)

Components:
SLC6A19 (Sodium-dependent neutral amino acid transporter B(0)AT1, UniProt Q695T7)
CLTRN (Collectrin, UniProt Q9HBJ8)

Evidence: biological system reconstruction evidence based on paralogy evidence used in manual assertion (ECO:0005546)
References: PMID 26240152, PMID 36830670, PMID 34880232